Ginsenoside Rh2 epigenetically affects genes in the cell-mediated immune response pathway
Ginsenoside Rh2 epigenetically regulates cell-mediated immune pathway to inhibit proliferation of MCF-7 breast cancer cells. Hyunkyung Lee, et al. J Ginseng Res. 2018 Oct;42(4):455-462. PMC6187096, F2

Ginsenoside Rh2 epigenetically affects genes in the cell-mediated immune response pathway. The 850K microarray analysis identified 40 hypermethylated and 34 hypomethylated CpGs in promoter regions (Δβ ≥ 0.15 and |fold change| ≥ 1.5), and these were submitted for the construction of the highest confidence Ingenuity Pathway Analysis (IPA) network. The highest confidence network in the Rh2-treated MCF-7 cell was the “cell-mediated immune response” pathway. Shaded in red and green are those that are hypermethylated and hypomethylated, respectively, with intensity signifying the magnitude of the methylation change. Solid and dashed lines denote direct and indirect interactions, respectively.

Automatic matches of the figure's words to Homo sapiens gene names (unchecked): CFL1, PNKD, RASGRP4, RASGRP3, RIMS1, ANK2, GNRH1, RAB26, DGKZ, CD69, CARD18, CHRM1, CASP1, SOX6, HSBP1, PANX1, CASP12, ARHGAP18, KDM5A, CTBP2, CASP5, BAZ2B
